# CDH12
Organism: Homo sapiens
Identifier: P55289
Protein name: Cadherin-12

Regulation collected from pathway and interaction resources:
1. E2F4 (Transcription factor E2F4) regulates transcription of CDH12 [HTRIdb; PMID 17531812]
2. FOXP3 (Forkhead box protein P3) regulates transcription of CDH12 [HTRIdb; PMID 20554955]

Intercellular roles and location: adhesion, cell adhesion, cell surface, extracellular, intracellular, plasma membrane, plasma membrane transmembrane, transmembrane, transmembrane predicted